Pathway figure: Proposed schematic representation of how CX3CL1 induces microvascular barrier disruption in the spine
Paper: CX3CL1 Induces Vertebral Microvascular Barrier Dysfunction via the Src/P115-RhoGEF/ROCK Signaling Pathway. Lei Yi, et al. Front Cell Neurosci. 2020;14:96. PMC7193116, F1
Text mining of the figure suggests these Homo sapiens genes: CYLD, TNMD, MFT2, TJP1, ACTA1, ACTA2, ACTB, ACTC1, ACTG1, ACTG2, SRC, FGR, FYN, YES1, ARHGEF1, ROCK1, ROCK2, CLU

Caption: Proposed schematic representation of how CX3CL1 induces microvascular barrier disruption in the spine. The vertebral spongy bone is rich in CX3CL1. CX3CL1 induces activation of the Src/P115-RhoGEF/ROCK signaling pathway in VMECs, which further induces the F-actin formation and ZO-1 disruption in ECs and subsequent microvascular barrier disruption, resulting in exacerbation of tumor cells TEM in the spine.
